Ketanserin
organism not stated, Comparative Toxicogenomics Database, MeSH D007650

Interactions in context:
- Ketanserin binds to and results in decreased activity of HTR2A protein (PMID 10669905, 10764922, 15542624)
